Pathway figure: Signaling mechanism and regulation of the Hippo pathway in drosophila and mammals
Paper: The Hippo Pathway in Innate Anti-microbial Immunity and Anti-tumor Immunity. Qian Zhang, et al. Front Immunol. 2020;11:1473. PMC7417304, F1
Automatic matches of the figure's words to Homo sapiens gene names (unchecked): SAV1, MST1, MOB1A, LATS1

Caption: The signaling mechanism and regulation of the Hippo pathway in drosophila and mammals. The Hippo pathway answers to a variety of intracellular and extracellular cues and regulates cell proliferation, survival, and migration via the signaling cascade of MST1/2-LATS1/2-YAP/TAZ-TEADs.
